A pathway curated in 1 organisms.

Members:
- Thymidine kinase a (EC 2.7.1.21), 1 protein: thymidine + ATP = dTMP + ADP + H(+)
- Thymidine kinase b (EC 2.7.1.21), 1 protein: thymidine + ATP = dTMP + ADP + H(+)

Pathway: Pyrimidine metabolism.
